Caption: Expression of orthologs annotated for the Kyoto Encyclopedia of Genes and Genomes (KEGG) long-term potentiation (ko04720) pathway present in pleural ventral caudal sensory neuron (PVC) expression clusters with decreasing trend (P4 and P5). Each node of the pathway diagram represents an ortholog assigned to an Aplysia californica transcript. Nodes are divided into seven colored sections, from left to right, ages 6 to 12 months. Node sections are colored according to their mean centered and variance scaled expression, together representing the expression trends of each node across the aging process. Nodes that are not colored were absent from the gene sets of expression clusters P4 and P5. Pathway enrichment demonstrates broad downregulation of key signaling cascades in aging.
Paper: Changes in Metabolism and Proteostasis Drive Aging Phenotype in Aplysia californica Sensory Neurons. Nicholas S. Kron, et al. Front Aging Neurosci. 2020;12:573764. PMC7522570, F7
Pathway figure: Expression of orthologs annotated for the Kyoto Encyclopedia of Genes and Genomes (KEGG) long-term potentiation (ko04720) pathway present in pleural ventral caudal sensory neuron (PVC) expression clusters with decreasing trend (P4 and P5)
